Pathway: lipopolysaccharide biosynthesis
Organism: Coxiella burnetii (strain CbuG_Q212) (Coxiella burnetii (strain Q212))

Class: Bacterial outer membrane biogenesis

Member: 2-dehydro-3-deoxyphosphooctonate aldolase, gene kdsA (CbuG_0346), UniProt B6J3X3, EC 2.5.1.55
  D-arabinose 5-phosphate + phosphoenolpyruvate + H2O = 3-deoxy-alpha-D-manno-2-octulosonate-8-phosphate + phosphate [RHEA:14053]
  Location: Cytoplasm
  Evidence for the pathway: by sequence model
Member: 3-deoxy-manno-octulosonate cytidylyltransferase, gene kdsB (CbuG_1534), UniProt B6J1K0, EC 2.7.7.38
  3-deoxy-alpha-D-manno-oct-2-ulosonate + CTP = CMP-3-deoxy-beta-D-manno-octulosonate + diphosphate [RHEA:23448]
  Location: Cytoplasm
  Function: Activates KDO (a required 8-carbon sugar) for incorporation into bacterial lipopolysaccharide in Gram-negative bacteria.
  Evidence for the pathway: by sequence model
